MNXR166910: reaction in the MetaNetX namespace

Reaction: a 1,2-diacyl-sn-glycerol (MNXM1108364) + N-tetracosanoylsphinganine-(1D-myo-inositol) (MNXM57476) = a 1,2-diacyl-sn-glycero-3-phospho-(1D-myo-inositol) (MNXM1364165) + N-tetracosanoylsphinganine (MNXM64020)
Mass and charge balanced.
Compounds:
- a 1,2-diacyl-sn-glycerol (MNXM1108364; chebi:17815), C5H6O5*2, charge 0, SMILES [*]C(=O)OC[C@H](CO)OC([*])=O
- N-tetracosanoylsphinganine-(1D-myo-inositol) (MNXM57476; chebi:65091), C48H95NO11P, charge -1, SMILES CCCCCCCCCCCCCCCCCCCCCCCC(=O)N[C@@H](COP(=O)([O-])O[C@@H]1[C@H](O)[C@H](O)[C@@H](O)[C@H](O)[C@H]1O)[C@H](O)CCCCCCCCCCCCCCC
- a 1,2-diacyl-sn-glycero-3-phospho-(1D-myo-inositol) (MNXM1364165; chebi:57880), C11H16O13P*2, charge -1, SMILES [*]C(=O)OC[C@H](COP(=O)([O-])O[C@@H]1[C@H](O)[C@H](O)[C@@H](O)[C@H](O)[C@H]1O)OC([*])=O
- N-tetracosanoylsphinganine (MNXM64020; chebi:52961), C42H85NO3, charge 0, SMILES CCCCCCCCCCCCCCCCCCCCCCCC(=O)N[C@@H](CO)[C@H](O)CCCCCCCCCCCCCCC

The same reaction in each source database:
- Rhea 33723: N-tetracosanoylsphinganine + a 1,2-diacyl-sn-glycero-3-phospho-(1D-myo-inositol) = N-tetracosanoylsphinganine-(1D-myo-inositol) + a 1,2-diacyl-sn-glycerol
